# Alox8 (Polyunsaturated fatty acid lipoxygenase ALOX8, O35936), Mus musculus

Lipid metabolism enzyme curated in SwissLipids (SLP:000000650). Curated reactions: 4.

- (5Z,8Z,11Z,14Z)-eicosatetraenoate + O2 => (8S)-hydroperoxy-(5Z,9E,11Z,14Z)-eicosatetraenoate [RHEA:38676]
- (9Z,12Z)-octadecadienoate + O2 => (9S)-hydroperoxy-(10E,12Z)-octadecadienoate [RHEA:30292]
- 1 (8S)-hydroperoxy-(5Z,9E,11Z,14Z)-eicosatetraenoate + 1 O2 => 1 (8S,15S)-dihydroperoxy-(5Z,9E,11Z,13E)-eicosatetraenoate [RHEA:50933]
- 1 (15S)-hydroperoxy-(5Z,8Z,11Z,13E)-eicosatetraenoate + 1 O2 => 1 (8S,15S)-dihydroperoxy-(5Z,9E,11Z,13E)-eicosatetraenoate [RHEA:50973]